Caption: The proposed regulatory pathway of OBA-RT in inhibition of CSC and induction of apoptosis. (a) CSCs drive cancer initiation, progression, and therapeutic failure due to their abilities to initiate cancer, induce self-renewal and tumorigenicity, and augment pluripotent signals. CSCs are known to be highly resistant to chemotherapy and cause cancer relapse. Specific treatment to CSCs may induce cancer collapse and prevent the relapse of the disease. (b) Akt signaling pathways are critical for CSC properties and apoptotic cell death leading to cancer aggressiveness. OBA-RT could inhibit Akt function, resulting in the induction of apoptosis and cancer stem cell suppression activity in lung cancer cells.
Paper: 5-O-(N-Boc-l-Alanine)-Renieramycin T Induces Cancer Stem Cell Apoptosis via Targeting Akt Signaling. Darinthip Suksamai, et al. Mar Drugs. 2022 Apr;20(4):235. PMC9029977, F7
Pathway figure: 5-O-(N-Boc-l-Alanine)-Renieramycin T Induces Cancer Stem Cell Apoptosis via Targeting Akt Signaling
